# (5Z,9E,14Z)-(8xi,11R,12S)-11,12-Epoxy-8-hydroxyicosa-5,9,14-trienoic acid
KEGG compound C04849
Also called: (5Z,9E,14Z)-(8xi,11R,12S)-11,12-Epoxy-8-hydroxyicosa-5,9,14-trienoate; Hepoxilin A3

[Properties]
- Formula: C20H32O4
- Exact mass: 336.2301
- Mol weight: 336.46

[Reactions]
- (5Z,9E,14Z)-(8xi,11R,12S)-11,12-Epoxy-8-hydroxyicosa-5,9,14-trienoic acid + H2O <=> (5Z,9E,14Z)-(8xi,11xi,12S)-8,11,12-Trihydroxyicosa-5,9,14-trienoate (R04609, EC 3.3.2.7)

[Classification]
- Lipids > FA  Fatty acyls > FA01 Fatty Acids and Conjugates > FA0107 Epoxy fatty acids
- Lipids > FA  Fatty acyls > FA03 Eicosanoids > FA0309 Hepoxilins

[Cross-references]
- PubChem: 7406
- ChEBI: 15631
- LIPIDMAPS: LMFA03080012
- NIKKAJI: J2.755.995F
